RHEA:19665: pimeloyl-CoA dehydrogenase

Enzyme classification: EC 1.3.1.62, pimeloyl-CoA dehydrogenase
Equation: 6-carboxyhexanoyl-CoA + NAD(+) = 6-carboxyhex-2-enoyl-CoA + NADH + H(+)
Left side:
- 6-carboxyhexanoyl-CoA [pimeloyl-CoA(5−)]: CHEBI:57360; formula C28H41N7O19P3S, charge -5; SMILES CC(C)(COP(=O)([O-])OP(=O)([O-])OC[C@H]1O[C@@H](n2cnc3c(N)ncnc32)[C@H](O)[C@@H]1OP(=O)([O-])[O-])[C@@H](O)C(=O)NCCC(=O)NCCSC(=O)CCCCCC(=O)[O-]
- NAD(+) [NAD(1−)]: CHEBI:57540; formula C21H26N7O14P2, charge -1; SMILES NC(=O)c1ccc[n+]([C@@H]2O[C@H](COP(=O)([O-])OP(=O)([O-])OC[C@H]3O[C@@H](n4cnc5c(N)ncnc54)[C@H](O)[C@@H]3O)[C@@H](O)[C@H]2O)c1
Right side:
- 6-carboxyhex-2-enoyl-CoA [2,3-didehydropimeloyl-CoA(5−)]: CHEBI:57359; formula C28H39N7O19P3S, charge -5; SMILES CC(C)(COP(=O)([O-])OP(=O)([O-])OC[C@H]1O[C@@H](n2cnc3c(N)ncnc32)[C@H](O)[C@@H]1OP(=O)([O-])[O-])[C@@H](O)C(=O)NCCC(=O)NCCSC(=O)C=CCCCC(=O)[O-]
- NADH [NADH(2−)]: CHEBI:57945; formula C21H27N7O14P2, charge -2; SMILES NC(=O)C1=CN([C@@H]2O[C@H](COP(=O)([O-])OP(=O)([O-])OC[C@H]3O[C@@H](n4cnc5c(N)ncnc54)[C@H](O)[C@@H]3O)[C@@H](O)[C@H]2O)C=CC1
- H(+) [hydron]: CHEBI:15378; formula H, charge 1; SMILES [H+]
Reaction SMILES (left to right): CC(C)(COP(=O)([O-])OP(=O)([O-])OC[C@H]1O[C@@H](N2C=NC3=C2N=CN=C3N)[C@H](O)[C@@H]1OP(=O)([O-])[O-])[C@@H](O)C(=O)NCCC(=O)NCCSC(=O)CCCCCC(=O)[O-].NC(=O)C1=CC=C[N+]([C@@H]2O[C@H](COP(=O)([O-])OP(=O)([O-])OC[C@H]3O[C@@H](N4C=NC5=C4N=CN=C5N)[C@H](O)[C@@H]3O)[C@@H](O)[C@H]2O)=C1>>CC(C)(COP(=O)([O-])OP(=O)([O-])OC[C@H]1O[C@@H](N2C=NC3=C2N=CN=C3N)[C@H](O)[C@@H]1OP(=O)([O-])[O-])[C@@H](O)C(=O)NCCC(=O)NCCSC(=O)C=CCCCC(=O)[O-].NC(=O)C1=CN([C@@H]2O[C@H](COP(=O)([O-])OP(=O)([O-])OC[C@H]3O[C@@H](N4C=NC5=C4N=CN=C5N)[C@H](O)[C@@H]3O)[C@@H](O)[C@H]2O)C=CC1.[H+]
Status: approved, chemically balanced.
Gene Ontology function: GO:0018515 pimeloyl-CoA dehydrogenase activity
Cross-references: MetaCyc 1.3.1.62-RXN; KEGG R05311

Literature: PMID:8180704
